Caption: VEGF signaling pathway involved in angiogenesis.
Paper: Therapeutic Angiogenesis of Chinese Herbal Medicines in Ischemic Heart Disease: A Review. Dongqing Guo, et al. Front Pharmacol. 2018;9:428. PMC5932161, FIGURE 1
Pathway figure: VEGF signaling pathway involved in angiogenesis
